ALDH3A2 (Homo sapiens): relations recorded in KEGG
The pairs below are inferred automatically from reactions and complexes. Any citations are for those, not for the pair itself.

ALDH3A2 catalyses a step that follows the step catalysed by ACHE; AMDHD2; ASPA; BCHE; DERA; JMJD7-PLA2G4B; LIPA; LPCAT4; PLA2G10; PLA2G12A; PLA2G12B; PLA2G1B; PLA2G2A; PLA2G2C; PLA2G2D; PLA2G2E; PLA2G2F; PLA2G3; PLA2G4A; PLA2G4B; PLA2G4E; PLA2G5; PLA2G6; PLB1; RPE65.
ALDH3A2 catalyses a step that precedes the step catalysed by DERA; L2HGDH.